Category: intracellular (part 2 of 5)
Organism: Homo sapiens
Source: GO Intercell, mainclass

Members (15467):
CYTIP, D2HGDH, DAAM1, DAB1, DAB2, DAB2IP, DACH1, DACH2, DACT1, DACT2, DACT3, DAD1, DAG1, DAGLA, DAGLB, DAO, DAOA, DAP3, DAPK1, DAPK2, DAPK3, DAPL1, DAPP1, DARS1, DARS2, DAW1, DAXX, DAZ1, DAZ2, DAZ3, DAZ4, DAZAP1, DAZAP2, DAZL, DBF4, DBF4B, DBH, DBI, DBN1, DBNDD1, DBNDD2, DBNL, DBP, DBR1, DBT, DBX1, DBX2, DCAF1, DCAF10, DCAF11
DCAF12, DCAF13, DCAF16, DCAF17, DCAF4, DCAF4L1, DCAF5, DCAF6, DCAF7, DCAF8, DCAF8L1, DCAF8L2, DCAKD, DCANP1, DCBLD2, DCC, DCDC1, DCDC2, DCDC2B, DCDC2C, DCHS1, DCK, DCLK1, DCLK2, DCLK3, DCLRE1A, DCLRE1B, DCLRE1C, DCN, DCP1A, DCP1B, DCP2, DCPS, DCST1, DCST2, DCSTAMP, DCT, DCTD, DCTN1, DCTN2, DCTN3, DCTN4, DCTN5, DCTN6, DCTPP1, DCUN1D1, DCUN1D2, DCUN1D3, DCUN1D4, DCUN1D5
DCX, DCXR, DDA1, DDAH1, DDAH2, DDB1, DDB2, DDC, DDHD1, DDHD2, DDI2, DDIAS, DDIT3, DDIT4, DDIT4L, DDN, DDO, DDOST, DDR1, DDR2, DDRGK1, DDT, DDTL, DDX1, DDX10, DDX11, DDX11L8, DDX12P, DDX17, DDX18, DDX19A, DDX19B, DDX20, DDX21, DDX23, DDX24, DDX25, DDX27, DDX28, DDX31, DDX39A, DDX39B, DDX3X, DDX3Y, DDX4, DDX41, DDX42, DDX46, DDX47, DDX49
DDX5, DDX50, DDX51, DDX52, DDX53, DDX54, DDX55, DDX56, DDX59, DDX6, DDX60, DDX60L, DEAF1, DECR1, DECR2, DEDD, DEDD2, DEF6, DEFA1B, DEFA3, DEFA4, DEFA5, DEFA6, DEFB1, DEFB103B, DEFB106B, DEFB4A, DEGS1, DEGS2, DEK, DELE1, DENND10, DENND10P1, DENND11, DENND1A, DENND1B, DENND1C, DENND2A, DENND2B, DENND2C, DENND2D, DENND3, DENND4A, DENND4B, DENND4C, DENND5A, DENND5B, DENND6A, DENND6B, DENR
DEPDC1, DEPDC1B, DEPDC4, DEPDC5, DEPDC7, DEPP1, DEPTOR, DERA, DERL1, DERL2, DERL3, DERPC, DES, DESI1, DESI2, DET1, DEUP1, DFFA, DFFB, DGAT1, DGAT2, DGAT2L6, DGCR6, DGCR6L, DGCR8, DGKA, DGKB, DGKD, DGKE, DGKG, DGKH, DGKI, DGKK, DGKQ, DGKZ, DGLUCY, DGUOK, DHCR24, DHCR7, DHDDS, DHFR, DHFR2, DHH, DHODH, DHPS, DHRS1, DHRS2, DHRS3, DHRS4, DHRS4L1
DHRS4L2, DHRS7, DHRS7B, DHRS7C, DHRS9, DHRSX, DHTKD1, DHX15, DHX16, DHX29, DHX30, DHX32, DHX33, DHX35, DHX36, DHX37, DHX38, DHX40, DHX58, DHX8, DHX9, DIABLO, DIAPH1, DIAPH2, DIAPH3, DICER1, DIDO1, DIMT1, DIO1, DIO2, DIO3, DIP2A, DIP2B, DIPK1A, DIPK1B, DIPK1C, DIPK2A, DIRAS3, DIS3, DIS3L, DIS3L2, DISC1, DISP3, DIXDC1, DKC1, DKK1, DKKL1, DLAT, DLC1, DLD
DLEC1, DLG1, DLG2, DLG3, DLG4, DLG5, DLGAP2, DLGAP5, DLK1, DLL1, DLST, DLX1, DLX2, DLX3, DLX4, DLX5, DLX6, DMAC1, DMAC2, DMAC2L, DMAP1, DMBT1, DMBX1, DMC1, DMD, DMGDH, DMP1, DMPK, DMRT1, DMRT2, DMRT3, DMRTA1, DMRTA2, DMRTB1, DMRTC1, DMRTC2, DMTF1, DMTN, DMWD, DMXL1, DMXL2, DNA2, DNAAF1, DNAAF10, DNAAF11, DNAAF19, DNAAF2, DNAAF3, DNAAF4, DNAAF5
DNAAF6, DNAAF8, DNAH1, DNAH10, DNAH11, DNAH12, DNAH14, DNAH17, DNAH2, DNAH3, DNAH5, DNAH6, DNAH7, DNAH8, DNAH9, DNAI1, DNAI2, DNAI3, DNAI4, DNAI7, DNAJA1, DNAJA2, DNAJA3, DNAJA4, DNAJB1, DNAJB11, DNAJB12, DNAJB13, DNAJB14, DNAJB2, DNAJB3, DNAJB4, DNAJB5, DNAJB6, DNAJB7, DNAJB8, DNAJB9, DNAJC1, DNAJC10, DNAJC11, DNAJC12, DNAJC13, DNAJC14, DNAJC15, DNAJC16, DNAJC17, DNAJC18, DNAJC19, DNAJC2, DNAJC21
DNAJC24, DNAJC25, DNAJC27, DNAJC3, DNAJC30, DNAJC5, DNAJC5B, DNAJC5G, DNAJC6, DNAJC7, DNAJC8, DNAJC9, DNAL1, DNAL4, DNALI1, DNASE1, DNASE1L1, DNASE1L2, DNASE1L3, DNASE2, DNASE2B, DND1, DNER, DNHD1, DNLZ, DNM1, DNM1L, DNM2, DNM3, DNMBP, DNMT1, DNMT3A, DNMT3B, DNMT3L, DNPEP, DNPH1, DNTT, DNTTIP1, DNTTIP2, DOC2A, DOC2B, DOCK1, DOCK10, DOCK11, DOCK2, DOCK3, DOCK4, DOCK5, DOCK6, DOCK7
DOCK8, DOCK9, DOHH, DOK1, DOK2, DOK3, DOK4, DOK5, DOK6, DOK7, DOLK, DOLPP1, DONSON, DOP1A, DOP1B, DORIP1, DOT1L, DPAGT1, DPCD, DPEP1, DPEP3, DPF1, DPF2, DPF3, DPH1, DPH2, DPH3, DPH5, DPH6, DPH7, DPM1, DPM2, DPM3, DPP3, DPP4, DPP7, DPP8, DPP9, DPPA2, DPPA3, DPPA4, DPPA5, DPRX, DPY19L1, DPY19L2, DPY19L2P2, DPY19L3, DPY19L4, DPY30, DPYD
DPYS, DPYSL2, DPYSL3, DPYSL4, DPYSL5, DQX1, DR1, DRAM1, DRAM2, DRAP1, DRC1, DRC12, DRC3, DRC7, DRD1, DRD2, DRD3, DRD4, DRD5, DRG1, DRG2, DRGX, DROSHA, DSC1, DSC2, DSC3, DSCC1, DSE, DSEL, DSG1, DSG2, DSG3, DSN1, DSP, DSPP, DST, DSTN, DSTYK, DTD1, DTD2, DTL, DTNA, DTNB, DTNBP1, DTWD1, DTWD2, DTX1, DTX2, DTX3, DTX3L
DTX4, DTYMK, DUOX1, DUOX2, DUOXA1, DUOXA2, DUS1L, DUS2, DUSP1, DUSP10, DUSP11, DUSP12, DUSP13A, DUSP13B, DUSP14, DUSP15, DUSP16, DUSP18, DUSP19, DUSP2, DUSP21, DUSP22, DUSP23, DUSP26, DUSP29, DUSP3, DUSP4, DUSP5, DUSP6, DUSP7, DUSP8, DUSP9, DUT, DUX1, DUX3, DUX4, DUX4L2, DUX4L3, DUX4L4, DUX4L5, DUX4L6, DUX4L7, DUX4L9, DUX5, DUXA, DUXB, DVL1, DVL1P1, DVL2, DVL3
DXO, DYDC1, DYM, DYNAP, DYNC1H1, DYNC1I1, DYNC1I2, DYNC1LI1, DYNC1LI2, DYNC2H1, DYNC2I1, DYNC2I2, DYNC2LI1, DYNLL1, DYNLL2, DYNLRB1, DYNLRB2, DYNLT1, DYNLT2, DYNLT2B, DYNLT3, DYNLT4, DYNLT5, DYRK1A, DYRK1B, DYRK2, DYRK3, DYRK4, DYSF, DZANK1, DZIP1, DZIP1L, DZIP3, E2F1, E2F2, E2F3, E2F4, E2F5, E2F6, E2F7, E2F8, E4F1, EAF1, EAF2, EAPP, EARS2, EBAG9, EBF1, EBF2, EBF3
EBF4, EBI3, EBNA1BP2, EBP, EBPL, ECD, ECE1, ECE2, ECH1, ECHDC1, ECHDC2, ECHDC3, ECHS1, ECI1, ECI2, ECM1, ECPAS, ECRG4, ECSCR, ECSIT, ECT2, EDA, EDA2R, EDAR, EDARADD, EDC3, EDC4, EDEM1, EDEM2, EDEM3, EDF1, EDN1, EDN2, EDN3, EDNRA, EDNRB, EDRF1, EEA1, EED, EEF1A1, EEF1A1P5, EEF1A2, EEF1AKMT1, EEF1AKMT2, EEF1AKMT3, EEF1AKMT4-ECE2, EEF1B2, EEF1D, EEF1E1, EEF1G
EEF2, EEF2K, EEF2KMT, EEFSEC, EEIG1, EFCAB11, EFCAB2, EFCAB6, EFCAB7, EFCAB9, EFHB, EFHC1, EFHC2, EFHD1, EFL1, EFNA1, EFNA5, EFNB1, EFR3A, EFR3B, EFS, EFTUD2, EGF, EGFR, EGLN1, EGLN2, EGLN3, EGR1, EGR2, EGR3, EGR4, EHBP1, EHBP1L1, EHD1, EHD2, EHD3, EHD4, EHF, EHHADH, EHMT1, EHMT2, EI24, EID1, EID2, EID2B, EID3, EIF1, EIF1AD, EIF1AX, EIF1AY
EIF1B, EIF2A, EIF2AK1, EIF2AK2, EIF2AK3, EIF2AK4, EIF2B1, EIF2B2, EIF2B3, EIF2B4, EIF2B5, EIF2D, EIF2S1, EIF2S2, EIF2S3, EIF2S3B, EIF3A, EIF3B, EIF3C, EIF3CL, EIF3D, EIF3E, EIF3F, EIF3G, EIF3H, EIF3I, EIF3J, EIF3K, EIF3L, EIF3M, EIF4A1, EIF4A2, EIF4A3, EIF4B, EIF4E, EIF4E1B, EIF4E2, EIF4E3, EIF4EBP1, EIF4EBP2, EIF4EBP3, EIF4ENIF1, EIF4G1, EIF4G2, EIF4G3, EIF4H, EIF5, EIF5A, EIF5A2, EIF5AL1
EIF5B, EIF6, EIPR1, ELAC1, ELAC2, ELANE, ELAPOR1, ELAVL1, ELAVL4, ELF1, ELF2, ELF3, ELF4, ELF5, ELK1, ELK3, ELK4, ELL, ELL2, ELL3, ELMO1, ELMO2, ELMO3, ELMOD1, ELMOD3, ELOA, ELOA2, ELOB, ELOC, ELOF1, ELOVL1, ELOVL2, ELOVL3, ELOVL4, ELOVL5, ELOVL6, ELOVL7, ELP1, ELP2, ELP3, ELP4, ELP5, ELP6, EMC1, EMC10, EMC2, EMC3, EMC4, EMC6, EMC7
EMC8, EMC9, EMD, EME1, EME2, EMG1, EMID1, EMILIN1, EMILIN3, EML1, EML2, EML3, EML4, EML5, EML6, EMP2, EMSY, EMX1, EMX2, EN1, EN2, ENAH, ENAM, ENC1, ENDOD1, ENDOG, ENDOU, ENDOV, ENG, ENGASE, ENHO, ENKD1, ENKUR, ENO1, ENO2, ENO3, ENOPH1, ENOSF1, ENOX2, ENPEP, ENPP1, ENPP3, ENPP4, ENPP7, ENSA, ENTHD1, ENTPD2, ENTPD4, ENTPD5, ENTPD6
ENTPD7, ENTR1, ENTREP1, ENY2, EOGT, EOLA1, EOLA2, EOMES, EP300, EP400, EPAS1, EPB41, EPB41L1, EPB41L2, EPB41L3, EPB41L4A, EPB41L4B, EPB41L5, EPB42, EPC1, EPC2, EPCIP, EPDR1, EPG5, EPGN, EPHA2, EPHA3, EPHA4, EPHA5, EPHA7, EPHA8, EPHB1, EPHB2, EPHB3, EPHB4, EPHB6, EPHX1, EPHX2, EPHX3, EPM2A, EPM2AIP1, EPN1, EPN2, EPN3, EPO, EPOP, EPOR, EPPIN, EPPK1, EPRS1
EPS15, EPS15L1, EPS8, EPS8L1, EPS8L2, EPS8L3, EPX, EQTN, ERAL1, ERAP1, ERAP2, ERAS, ERBB2, ERBB3, ERBB4, ERBIN, ERC1, ERC2, ERCC1, ERCC2, ERCC3, ERCC4, ERCC5, ERCC6, ERCC6L, ERCC6L2, ERCC8, EREG, ERF, ERFE, ERFL, ERG, ERG28, ERGIC1, ERGIC2, ERGIC3, ERH, ERI1, ERICH3, ERICH6, ERLEC1, ERLIN1, ERLIN2, ERLN, ERMAP, ERMARD, ERMN, ERMP1, ERN1, ERN2
ERO1A, ERO1B, ERP27, ERP29, ERP44, ERRFI1, ERVK-16, ESCO1, ESCO2, ESD, ESF1, ESPL1, ESPN, ESPNL, ESR1, ESR2, ESRG, ESRP1, ESRP2, ESRRA, ESRRB, ESRRG, ESS2, ESX1, ESYT1, ESYT2, ESYT3, ETAA1, ETF1, ETFA, ETFB, ETFBKMT, ETFDH, ETFRF1, ETHE1, ETNK1, ETNK2, ETNPPL, ETS1, ETS2, ETV1, ETV2, ETV3, ETV3L, ETV4, ETV5, ETV6, ETV7, EVA1A, EVC
EVC2, EVI2A, EVI5, EVL, EVPL, EVX1, EVX2, EWSR1, EXD1, EXD2, EXO1, EXO5, EXOC1, EXOC2, EXOC3, EXOC3L1, EXOC3L2, EXOC3L4, EXOC4, EXOC5, EXOC6, EXOC6B, EXOC7, EXOC8, EXOG, EXOSC1, EXOSC10, EXOSC2, EXOSC3, EXOSC4, EXOSC5, EXOSC6, EXOSC7, EXOSC8, EXOSC9, EXPH5, EXT1, EXT2, EXTL1, EXTL2, EXTL3, EYA1, EYA2, EYA3, EYA4, EYS, EZH1, EZH2, EZHIP, EZR
F10, F11R, F12, F13A1, F2, F2R, F2RL1, F3, F5, F7, F8, F8A3, F9, FA2H, FAAH, FAAH2, FAAP100, FAAP20, FAAP24, FABP1, FABP12, FABP2, FABP3, FABP4, FABP5, FABP5P3, FABP6, FABP7, FABP9, FADD, FADS1, FADS2, FADS2B, FADS3, FAF1, FAF2, FAH, FAHD1, FAHD2A, FAHD2B, FAIM, FAIM2, FAM107A, FAM110A, FAM110B, FAM110C, FAM111A, FAM111B, FAM114A1, FAM118B
FAM120A, FAM120B, FAM120C, FAM124B, FAM131B, FAM136A, FAM13A, FAM13B, FAM156A, FAM161A, FAM161B, FAM162A, FAM168B, FAM169A, FAM170A, FAM170B, FAM174B, FAM174C, FAM181A, FAM184A, FAM185A, FAM193B, FAM200C, FAM209A, FAM209B, FAM20A, FAM20B, FAM20C, FAM210A, FAM210B, FAM217B, FAM220A, FAM220BP, FAM222B, FAM234B, FAM241A, FAM32A, FAM3C, FAM47E, FAM50A, FAM50B, FAM53A, FAM53B, FAM53C, FAM72A, FAM72B, FAM72C, FAM72D, FAM76A, FAM76B
FAM81A, FAM81B, FAM83A, FAM83B, FAM83C, FAM83D, FAM83E, FAM83G, FAM83H, FAM89B, FAM8A1, FAM91A1, FAM98A, FAM98B, FAM9A, FAM9B, FAM9C, FAN1, FANCA, FANCB, FANCC, FANCD2, FANCE, FANCF, FANCG, FANCI, FANCL, FANCM, FANK1, FAP, FAR1, FAR2, FARP1, FARP2, FARS2, FARSA, FARSB, FAS, FASLG, FASN, FASTK, FASTKD1, FASTKD2, FASTKD3, FASTKD5, FAT1, FAT2, FAT4, FATE1, FAU
FAXC, FAXDC2, FBF1, FBH1, FBL, FBLIM1, FBLL1, FBLN1, FBN1, FBP1, FBP2, FBXL12, FBXL13, FBXL14, FBXL15, FBXL16, FBXL17, FBXL18, FBXL19, FBXL2, FBXL20, FBXL21P, FBXL22, FBXL3, FBXL4, FBXL5, FBXL7, FBXL8, FBXO10, FBXO11, FBXO15, FBXO17, FBXO2, FBXO21, FBXO22, FBXO25, FBXO27, FBXO28, FBXO3, FBXO30, FBXO31, FBXO32, FBXO38, FBXO4, FBXO40, FBXO41, FBXO43, FBXO44, FBXO45, FBXO48
FBXO5, FBXO6, FBXO7, FBXO8, FBXO9, FBXW10, FBXW11, FBXW12, FBXW2, FBXW4, FBXW5, FBXW7, FBXW8, FBXW9, FCAR, FCER1G, FCF1, FCGBP, FCGR1A, FCGR1BP, FCGR2A, FCGR2B, FCGR2C, FCGR3A, FCGR3B, FCGRT, FCHO1, FCHO2, FCHSD1, FCHSD2, FCMR, FCN1, FCRL3, FCRLA, FCRLB, FCSK, FDFT1, FDPS, FDX1, FDX2, FDXACB1, FDXR, FECH, FEM1A, FEM1B, FEM1C, FEN1, FER, FER1L5, FER1L6
FERD3L, FERMT1, FERMT2, FERMT3, FERRY3, FES, FEV, FEZ1, FEZ2, FEZF1, FEZF2, FFAR4, FGA, FGB, FGD1, FGD2, FGD3, FGD4, FGD5, FGD6, FGF1, FGF10, FGF11, FGF12, FGF13, FGF14, FGF16, FGF17, FGF18, FGF19, FGF2, FGF20, FGF21, FGF22, FGF23, FGF3, FGF4, FGF5, FGF6, FGF7, FGF8, FGF9, FGFR1, FGFR1OP2, FGFR2, FGFR3, FGFR4, FGFRL1, FGG, FGGY
FGL2, FGR, FH, FHDC1, FHIP1B, FHIT, FHL1, FHL2, FHL3, FHL5, FHOD1, FHOD3, FIBIN, FIBP, FICD, FIG4, FIGLA, FIGN, FIGNL1, FIGNL2, FILIP1, FILIP1L, FIP1L1, FIRRM, FIS1, FITM1, FITM2, FIZ1, FKBP10, FKBP11, FKBP14, FKBP15, FKBP1A, FKBP1B, FKBP1C, FKBP2, FKBP3, FKBP4, FKBP5, FKBP6, FKBP7, FKBP8, FKBP9, FKBP9P1, FKBPL, FKRP, FKTN, FLACC1, FLAD1, FLCN
FLG, FLG2, FLI1, FLII, FLNA, FLNB, FLNC, FLOT1, FLOT2, FLRT1, FLRT2, FLRT3, FLT1, FLT3, FLT3LG, FLT4, FLVCR1, FLVCR2, FLYWCH1, FMC1, FMN1, FMN2, FMNL1, FMNL2, FMNL3, FMO1, FMO2, FMO3, FMO4, FMO5, FMO6P, FMOD, FMR1, FN1, FN3K, FN3KRP, FNBP1, FNBP1L, FNBP4, FNDC3A, FNDC3B, FNDC4, FNDC5, FNDC8, FNIP1, FNIP2, FNTA, FNTB, FOCAD, FOLH1
FOLH1B, FOLR1, FOLR3, FOS, FOSB, FOSL1, FOSL2, FOXA1, FOXA2, FOXA3, FOXB1, FOXB2, FOXC1, FOXC2, FOXD1, FOXD2, FOXD3, FOXD4, FOXD4L1, FOXD4L3, FOXD4L4, FOXD4L5, FOXD4L6, FOXE1, FOXE3, FOXF1, FOXF2, FOXG1, FOXH1, FOXI1, FOXI2, FOXI3, FOXJ1, FOXJ2, FOXJ3, FOXK1, FOXK2, FOXL1, FOXL2, FOXL2NB, FOXL3, FOXM1, FOXN1, FOXN2, FOXN3, FOXN4, FOXO1, FOXO3, FOXO3B, FOXO4
FOXO6, FOXP1, FOXP2, FOXP3, FOXP4, FOXQ1, FOXR1, FOXR2, FOXRED1, FOXRED2, FOXS1, FPGS, FPGT, FPR1, FPR2, FRA10AC1, FRAT1, FRAT2, FREY1, FRG1, FRG2, FRG2B, FRG2C, FRK, FRMD1, FRMD3, FRMD4A, FRMD4B, FRMD5, FRMD6, FRMD7, FRMD8, FRMPD1, FRMPD2, FRMPD3, FRRS1L, FRS2, FRS3, FRY, FRYL, FRZB, FSAF1, FSBP, FSCN1, FSCN2, FSCN3, FSD1, FSD2, FSHB, FSHR
FST, FSTL1, FSTL3, FSTL4, FTCD, FTH1, FTH1P19, FTHL17, FTL, FTMT, FTO, FTSJ1, FTSJ3, FUBP1, FUBP3, FUCA1, FUCA2, FUNDC1, FUNDC2, FUOM, FURIN, FUS, FUT1, FUT10, FUT11, FUT2, FUT3, FUT4, FUT5, FUT6, FUT7, FUT8, FUT9, FUZ, FXN, FXR1, FXR2, FXYD3, FYB1, FYCO1, FYN, FYTTD1, FZD1, FZD10, FZD2, FZD3, FZD4, FZD5, FZD6, FZD7
FZD8, FZD9, FZR1, G0S2, G2E3, G3BP1, G3BP2, G6PC1, G6PC2, G6PC3, G6PD, GAA, GAB1, GAB2, GAB3, GAB4, GABARAP, GABARAPL1, GABARAPL2, GABARAPL3, GABBR1, GABBR2, GABPA, GABPB1, GABPB2, GABRA1, GABRA2, GABRA5, GABRB1, GABRB2, GABRB3, GABRG2, GABRG3, GABRR1, GABRR2, GAD1, GAD2, GADD45A, GADD45B, GADD45G, GADD45GIP1, GADL1, GAK, GAL, GAL3ST1, GAL3ST2, GAL3ST3, GAL3ST4, GALC, GALE
GALK1, GALK2, GALM, GALNS, GALNT1, GALNT10, GALNT11, GALNT12, GALNT13, GALNT14, GALNT15, GALNT16, GALNT17, GALNT18, GALNT2, GALNT3, GALNT4, GALNT5, GALNT6, GALNT7, GALNT8, GALNT9, GALNTL5, GALNTL6, GALT, GAMT, GAN, GANAB, GAP43, GAPDH, GAPDHS, GAPT, GAPVD1, GAR1, GAREM1, GARIN1A, GARIN1B, GARIN3, GARIN4, GARIN5A, GARNL3, GARRE1, GARS1, GART, GAS1, GAS2, GAS2L1, GAS2L2, GAS2L3, GAS6
GAS7, GAS8, GASK1A, GASK1B, GATA1, GATA2, GATA3, GATA4, GATA5, GATA6, GATAD1, GATAD2A, GATAD2B, GATB, GATC, GATD1, GATD3, GATM, GBA1, GBA2, GBA3, GBE1, GBF1, GBGT1, GBP1, GBP2, GBP3, GBP4, GBP5, GBP6, GBP7, GBX1, GBX2, GC, GCA, GCAT, GCC1, GCC2, GCDH, GCFC2, GCG, GCH1, GCHFR, GCK, GCKR, GCLC, GCLM, GCM1, GCM2, GCN1
GCNA, GCNT1, GCNT2, GCNT3, GCNT4, GCNT7, GCSAM, GCSH, GDA, GDAP1, GDAP1L1, GDAP2, GDE1, GDF11, GDF15, GDF2, GDF3, GDF5, GDF5-AS1, GDF6, GDF7, GDF9, GDI1, GDI2, GDNF, GDPD1, GDPD2, GDPD3, GDPD5, GDPGP1, GEM, GEMIN2, GEMIN4, GEMIN5, GEMIN6, GEMIN7, GEMIN8, GEN1, GET1, GET3, GET4, GFAP, GFER, GFI1, GFI1B, GFM1, GFM2, GFPT1, GFPT2, GFRA1
GFRA3, GFRAL, GFUS, GFY, GGA1, GGA2, GGA3, GGACT, GGCT, GGCX, GGH, GGNBP1, GGNBP2, GGPS1, GGT2P, GGTA1, GH1, GH2, GHDC, GHITM, GHR, GHRH, GHRHR, GHRL, GID4, GID8, GIGYF1, GIGYF2, GIMAP1, GIMAP2, GIMAP4, GIMAP5, GIMAP6, GIMAP7, GIMAP8, GINS1, GINS2, GINS3, GINS4, GIP, GIPC1, GIPC2, GIT1, GIT2, GJA1, GJB1, GJB2, GJB3, GJB4, GJB6
GJC1, GK, GK2, GK3, GK5, GKAP1, GKN1, GKN2, GLA, GLB1, GLB1L, GLB1L2, GLB1L3, GLCCI1, GLCE, GLDC, GLE1, GLG1, GLI1, GLI2, GLI3, GLI4, GLIPR1, GLIPR1L1, GLIPR2, GLIS1, GLIS2, GLIS3, GLMN, GLMP, GLO1, GLOD4, GLP1R, GLRA1, GLRB, GLRX, GLRX2, GLRX3, GLRX5, GLS, GLS2, GLT1D1, GLT6D1, GLT8D1, GLT8D2, GLTP, GLTPD2, GLUD1, GLUD2, GLUL
GLYAT, GLYATL1, GLYATL1B, GLYATL2, GLYATL3, GLYCTK, GLYR1, GM2A, GMCL1, GMCL2, GMDS, GMEB1, GMEB2, GMFB, GMFG, GMIP, GML, GMNC, GMNN, GMPPA, GMPPB, GMPR, GMPR2, GMPS, GNA11, GNA12, GNA13, GNA14, GNA15, GNAI1, GNAI2, GNAI3, GNAL, GNAO1, GNAQ, GNAS, GNAT1, GNAT2, GNAT3, GNAZ, GNB1, GNB1L, GNB2, GNB3, GNB4, GNB5, GNE, GNL1, GNL2, GNL3
GNL3L, GNLY, GNMT, GNPAT, GNPDA1, GNPDA2, GNPNAT1, GNPTAB, GNPTG, GNRH1, GNS, GOLGA1, GOLGA2, GOLGA3, GOLGA4, GOLGA5, GOLGA6A, GOLGA6B, GOLGA6C, GOLGA6D, GOLGA6L7, GOLGA7, GOLGA7B, GOLGA8A, GOLGA8B, GOLGA8CP, GOLGA8DP, GOLGA8F, GOLGA8G, GOLGA8H, GOLGA8IP, GOLGA8J, GOLGA8K, GOLGA8M, GOLGA8N, GOLGA8O, GOLGA8Q, GOLGA8R, GOLGA8S, GOLGA8T, GOLGB1, GOLIM4, GOLM1, GOLM2, GOLPH3, GOLPH3L, GOLT1A, GOLT1B, GON4L, GON7
GOPC, GORAB, GORASP1, GORASP2, GOSR1, GOSR2, GOT1, GOT1L1, GOT2, GP2, GPAA1, GPAM, GPAT2, GPAT3, GPAT4, GPATCH1, GPATCH11, GPATCH2, GPATCH2L, GPATCH3, GPATCH4, GPATCH8, GPBAR1, GPBP1, GPBP1L1, GPC1, GPC2, GPC3, GPC4, GPC5, GPC6, GPCPD1, GPD1, GPD1L, GPD2, GPER1, GPHB5, GPHN, GPI, GPIHBP1, GPKOW, GPLD1, GPN1, GPNMB, GPR101, GPR107, GPR108, GPR119, GPR12, GPR135
GPR137, GPR137B, GPR137C, GPR142, GPR143, GPR15, GPR151, GPR155, GPR158, GPR161, GPR174, GPR18, GPR183, GPR19, GPR3, GPR37, GPR37L1, GPR4, GPR50, GPR55, GPR6, GPR61, GPR62, GPR63, GPR65, GPR75, GPR84, GPR85, GPR87, GPR88, GPR89A, GPR89B, GPRASP1, GPRASP2, GPRASP3, GPRC5A, GPRC5B, GPRC5C, GPRC6A, GPRIN3, GPS1, GPS2, GPSM1, GPSM2, GPSM3, GPT, GPT2, GPX1, GPX2, GPX4
GPX7, GPX8, GRAMD1A, GRAMD1B, GRAMD1C, GRAMD2A, GRAMD2B, GRAMD4, GRAP, GRAP2, GRAPL, GRB10, GRB14, GRB2, GRB7, GREB1, GREB1L, GREM1, GRHL1, GRHL2, GRHL3, GRHPR, GRIA1, GRIA2, GRIA3, GRIA4, GRID2IP, GRIK1, GRIK2, GRIK3, GRIK5, GRIN1, GRIN2A, GRIN2B, GRIN2C, GRIN2D, GRIN3A, GRINA, GRIP1, GRIP2, GRIPAP1, GRK1, GRK2, GRK3, GRK4, GRK5, GRK6, GRK7, GRM1, GRM2
GRM4, GRM5, GRM6, GRM7, GRN, GRP, GRPEL1, GRPEL2, GRSF1, GRTP1, GRWD1, GSAP, GSC, GSC2, GSDMA, GSDMB, GSDMC, GSDMD, GSDME, GSG1, GSK3A, GSK3B, GSKIP, GSN, GSPT1, GSPT2, GSR, GSS, GSTA1, GSTA2, GSTA3, GSTA4, GSTA5, GSTCD, GSTK1, GSTM1, GSTM2, GSTM3, GSTM4, GSTM5, GSTO1, GSTO2, GSTP1, GSTT1, GSTT2, GSTT2B, GSTT4, GSTZ1, GSX1, GSX2
GTDC1, GTF2A1, GTF2A1L, GTF2A2, GTF2B, GTF2E1, GTF2E2, GTF2F1, GTF2F2, GTF2H1, GTF2H2, GTF2H2C, GTF2H3, GTF2H4, GTF2H5, GTF2I, GTF2IRD1, GTF2IRD2, GTF2IRD2B, GTF3A, GTF3C1, GTF3C2, GTF3C3, GTF3C4, GTF3C5, GTF3C6, GTPBP1, GTPBP10, GTPBP2, GTPBP3, GTPBP4, GTPBP6, GTPBP8, GTSE1, GTSF1, GUCA1A, GUCA1B, GUCA2B, GUCY1A1, GUCY1A2, GUCY1B1, GUCY1B2, GUCY2C, GUCY2D, GUCY2F, GUF1, GUK1, GULP1, GUSB, GVINP1
GYG1, GYG2, GYPA, GYPC, GYS1, GYS2, GZF1, GZMA, GZMB, GZMH, H1-0, H1-1, H1-10, H1-2, H1-3, H1-4, H1-5, H1-6, H1-7, H1-8, H1-9P, H2AB1, H2AB3, H2AC1, H2AC12, H2AC14, H2AC15, H2AC18, H2AC20, H2AC21, H2AC25, H2AC4, H2AC6, H2AC7, H2AJ, H2AL3, H2AP, H2AX, H2AZ1, H2AZ2, H2BC1, H2BC11, H2BC12, H2BC12L, H2BC13, H2BC14, H2BC15, H2BC17, H2BC18, H2BC19P
H2BC20P, H2BC21, H2BC26, H2BC3, H2BC5, H2BC7, H2BC9, H2BK1, H2BN1, H2BW1, H2BW2, H3-3A, H3-4, H3-5, H3-7, H3C11, H3C15, H3Y1, H3Y2, H4C4, H4C7, H6PD, HAAO, HABP4, HACD1, HACD2, HACD3, HACD4, HACE1, HACL1, HADH, HADHA, HADHB, HAGH, HAL, HAND1, HAND2, HAO1, HAO2, HAP1, HAPSTR1, HAPSTR2, HARBI1, HARS1, HARS2, HAS1, HAS2, HAS3, HASPIN, HAT1
HAUS1, HAUS2, HAUS3, HAUS4, HAUS5, HAUS6, HAUS7, HAUS8, HAVCR2, HAX1, HBA2, HBB, HBD, HBE1, HBEGF, HBG1, HBG2, HBM, HBP1, HBQ1, HBS1L, HBZ, HCCS, HCFC1, HCFC1R1, HCFC2, HCK, HCLS1, HCN4, HCRT, HCRTR1, HCRTR2, HCST, HDAC1, HDAC10, HDAC11, HDAC2, HDAC3, HDAC4, HDAC5, HDAC6, HDAC7, HDAC8, HDAC9, HDC, HDGF, HDGFL1, HDGFL2, HDGFL3, HDHD2
HDHD3, HDHD5, HDLBP, HDX, HEATR1, HEATR3, HEATR5A, HEATR5B, HEBP1, HEBP2, HECA, HECTD2, HECTD3, HECW1, HECW2, HEG1, HELB, HELLS, HELQ, HELT, HELZ, HELZ2, HEMGN, HEMK1, HEMK2, HENMT1, HEPACAM, HEPACAM2, HEPH, HEPN1, HERC1, HERC2, HERC2P3, HERC3, HERC4, HERC5, HERC6, HERPUD1, HERPUD2, HERV-K104, HERVK, HES1, HES2, HES3, HES4, HES5, HES6, HES7, HESX1, HEXA
HEXB, HEXD, HEXIM1, HEXIM2, HEY1, HEY2, HEYL, HFE, HFM1, HGD, HGF, HGFAC, HGS, HGSNAT, HHAT, HHATL, HHEX, HHIP, HIBADH, HIBCH, HIC1, HIC2, HID1, HIF1A, HIF1AN, HIF3A, HIGD1A, HIGD1B, HIGD1C, HIGD2A, HIGD2B, HIKESHI, HILPDA, HINFP, HINT1, HINT2, HINT3, HIP1, HIP1R, HIPK1, HIPK2, HIPK3, HIPK4, HIRA, HIRIP3, HIVEP1, HIVEP2, HIVEP3, HJURP, HK1
HK2, HK3, HKDC1, HLA-A, HLA-B, HLA-C, HLA-DMA, HLA-DMB, HLA-DOA, HLA-DOB, HLA-DPA1, HLA-DPB1, HLA-DQA1, HLA-DQA2, HLA-DQB1, HLA-DQB2, HLA-DRA, HLA-DRB1, HLA-DRB3, HLA-DRB4, HLA-DRB5, HLA-E, HLA-F, HLA-G, HLA-H, HLCS, HLF, HLTF, HLX, HM13, HMBOX1, HMBS, HMCES, HMCN1, HMCN2, HMG20A, HMG20B, HMGA1, HMGA2, HMGB1, HMGB1P1, HMGB2, HMGB3, HMGB4, HMGCL, HMGCLL1, HMGCR, HMGCS1, HMGCS2, HMGN1
HMGN2, HMGN2P46, HMGN3, HMGN4, HMGN5, HMGXB3, HMGXB4, HMMR, HMOX1, HMOX2, HMX1, HMX2, HMX3, HNF1A, HNF1B, HNF4A, HNF4G, HNMT, HNRNPA0, HNRNPA1, HNRNPA1L2, HNRNPA1L3, HNRNPA2B1, HNRNPA3, HNRNPAB, HNRNPC, HNRNPCL1, HNRNPCL2, HNRNPCL3, HNRNPCL4, HNRNPD, HNRNPDL, HNRNPF, HNRNPH1, HNRNPH2, HNRNPH3, HNRNPK, HNRNPL, HNRNPLL, HNRNPM, HNRNPR, HNRNPU, HNRNPUL1, HNRNPUL2, HOATZ, HOGA1, HOMER1, HOMER2, HOMER3, HOMEZ
HOOK1, HOOK2, HOOK3, HOPX, HORMAD1, HORMAD2, HOXA1, HOXA10, HOXA11, HOXA13, HOXA2, HOXA3, HOXA4, HOXA5, HOXA6, HOXA7, HOXA9, HOXB1, HOXB13, HOXB2, HOXB3, HOXB4, HOXB5, HOXB6, HOXB7, HOXB8, HOXB9, HOXC10, HOXC11, HOXC12, HOXC13, HOXC4, HOXC5, HOXC6, HOXC8, HOXC9, HOXD1, HOXD10, HOXD11, HOXD12, HOXD13, HOXD3, HOXD4, HOXD8, HOXD9, HP, HP1BP3, HPCA, HPD, HPDL
HPF1, HPGD, HPGDS, HPN, HPRT1, HPS1, HPS3, HPS4, HPS5, HPS6, HPSE, HPX, HR, HRAS, HRC, HRG, HRH1, HRH4, HRK, HRNR, HROB, HS1BP3, HS2ST1, HS3ST1, HS3ST2, HS3ST3A1, HS3ST3B1, HS3ST4, HS3ST5, HS3ST6, HS6ST1, HS6ST2, HS6ST3, HSBP1, HSBP1L1, HSCB, HSD11B1, HSD11B1L, HSD11B2, HSD17B1, HSD17B10, HSD17B11, HSD17B12, HSD17B13, HSD17B14, HSD17B2, HSD17B3, HSD17B4, HSD17B6, HSD17B7
HSD17B8, HSD3B1, HSD3B2, HSD3B7, HSDL1, HSDL2, HSF1, HSF2, HSF2BP, HSF4, HSF5, HSFX2, HSFX3, HSFX4, HSFY2, HSH2D, HSP90AA1, HSP90AA2P, HSP90AA4P, HSP90AA5P, HSP90AB1, HSP90AB2P, HSP90AB3P, HSP90AB4P, HSP90B1, HSP90B2P, HSPA12A, HSPA13, HSPA14, HSPA1A, HSPA1B, HSPA1L, HSPA2, HSPA4, HSPA4L, HSPA5, HSPA6, HSPA7, HSPA8, HSPA9, HSPB1, HSPB2, HSPB3, HSPB6, HSPB7, HSPB8, HSPB9, HSPBAP1, HSPBP1, HSPD1
HSPE1, HSPG2, HSPH1, HTATIP2, HTATSF1, HTD2, HTN1, HTN3, HTR1B, HTR2A, HTR2B, HTR2C, HTR4, HTR6, HTR7, HTRA1, HTRA2, HTT, HUNK, HUS1, HUS1B, HUWE1, HVCN1, HYAL1, HYAL2, HYAL3, HYAL4, HYCC1, HYCC2, HYDIN, HYKK, HYLS1, HYOU1, HYPK, IAPP, IARS1, IARS2, IBA57, IBTK, ICA1, ICA1L, ICAM1, ICE1, ICE2, ICMT, ID1, ID2, ID3, ID4, IDE
IDH1, IDH2, IDH3A, IDH3B, IDH3G, IDI1, IDI2, IDO1, IDO2, IDS, IDUA, IER2, IER3, IER3IP1, IER5, IFFO1, IFFO2, IFI16, IFI27, IFI27L1, IFI27L2, IFI30, IFI35, IFI44, IFI44L, IFI6, IFIH1, IFIT1, IFIT1B, IFIT2, IFIT3, IFIT5, IFITM1, IFITM2, IFITM3, IFITM5, IFNAR1, IFNG, IFNGR2, IFNL4, IFRD1, IFRD2, IFT122, IFT140, IFT172, IFT20, IFT22, IFT25, IFT27, IFT43
IFT46, IFT52, IFT56, IFT57, IFT70A, IFT70B, IFT74, IFT80, IFT81, IFT88, IFTAP, IGBP1, IGBP1C, IGF1, IGF1R, IGF2, IGF2BP1, IGF2BP2, IGF2BP3, IGF2R, IGFBP1, IGFBP3, IGFBP4, IGFBP5, IGFBP6, IGFBP7, IGFLR1, IGFN1, IGHMBP2, IGLL1, IHH, IHO1, IK, IKBIP, IKBKB, IKBKE, IKBKG, IKZF1, IKZF2, IKZF3, IKZF4, IKZF5, IL10, IL10RA, IL11, IL12A, IL12B, IL13, IL15, IL15RA
IL16, IL17A, IL17RB, IL17RD, IL17RE, IL18, IL18R1, IL19, IL1A, IL1B, IL1F10, IL1R1, IL1R2, IL1RAPL1, IL1RL1, IL1RN, IL20RA, IL22RA2, IL23A, IL26, IL27, IL2RB, IL2RG, IL31RA, IL32, IL33, IL34, IL36A, IL36B, IL36G, IL36RN, IL37, IL4I1, IL4R, IL6, IL7R, ILDR1, ILDR2, ILF2, ILF3, ILK, ILKAP, ILRUN, ILVBL, IMMP1L, IMMP2L, IMMT, IMP3, IMP4, IMPA1
IMPA2, IMPACT, IMPDH1, IMPDH2, IMUP, INA, INAVA, INCA1, INCENP, INF2, ING1, ING2, ING3, ING4, ING5, INHBA, INHBB, INIP, INKA1, INKA2, INMT, INO80, INO80B, INO80C, INO80D, INO80E, INPP1, INPP4A, INPP4B, INPP5A, INPP5B, INPP5D, INPP5E, INPP5F, INPP5J, INPP5K, INPPL1, INS, INSC, INSIG1, INSIG2, INSM1, INSM2, INSR, INTS1, INTS10, INTS11, INTS12, INTS13, INTS14
INTS15, INTS2, INTS3, INTS4, INTS5, INTS6, INTS6L, INTS7, INTS8, INTS9, INTU, INVS, IP6K1, IP6K2, IP6K3, IPCEF1, IPMK, IPO11, IPO13, IPO4, IPO5, IPO7, IPO8, IPO9, IPP, IPPK, IQCA1, IQCA1L, IQCB1, IQCD, IQCF1, IQCG, IQCH, IQCJ-SCHIP1, IQCN, IQGAP1, IQGAP2, IQGAP3, IQSEC1, IQSEC2, IQSEC3, IQUB, IRAG1, IRAG2, IRAK1, IRAK1BP1, IRAK2, IRAK3, IRAK4, IREB2
IRF1, IRF2, IRF2BP1, IRF2BP2, IRF2BPL, IRF3, IRF4, IRF5, IRF6, IRF7, IRF8, IRF9, IRGC, IRGM, IRGQ, IRS1, IRS2, IRS4, IRX1, IRX2, IRX3, IRX4, IRX5, IRX6, ISCA1, ISCA2, ISCU, ISG15, ISG20, ISG20L2, ISL1, ISL2, ISLR, ISOC1, ISOC2, IST1, ISX, ISY1, ISYNA1, ITCH, ITFG2, ITGA1, ITGA2, ITGA2B, ITGA3, ITGA5, ITGA8, ITGAL, ITGAM, ITGAV
ITGAX, ITGB1, ITGB1BP1, ITGB1BP2, ITGB2, ITGB3, ITGB3BP, ITGB4, ITGB5, ITIH2, ITIH3, ITIH4, ITK, ITM2A, ITM2B, ITM2C, ITPA, ITPK1, ITPKA, ITPKB, ITPKC, ITPR1, ITPR2, ITPR3, ITPRID2, ITPRIP, ITPRIPL1, ITSN1, ITSN2, IVD, IVL, IVNS1ABP, IWS1, IYD, IZUMO1, IZUMO3, IZUMO4, InSet4-G, JADE1, JADE2, JADE3, JAGN1, JAK1, JAK2, JAK3, JAKMIP1, JAKMIP2, JAKMIP3, JAM3, JAML